# Ephrin type-B receptor 4 (gene EPHB4, UniProt P54760, HMDBP01296, locus 7q22); also called Tyrosine-protein kinase TYRO11, Tyrosine-protein kinase receptor HTK

Organism: Homo sapiens
Type: enzyme
EC: 2.7.10.1
Location: Membrane; Single-pass type I membrane protein
General function: Involved in ephrin receptor activity
Specific function: Receptor for members of the ephrin-B family. Binds to ephrin-B2. May have a role in events mediating differentiation and development
Domains: SAM_1 (PF00536), Pkinase_Tyr (PF07714), Ephrin_lbd (PF01404), fn3 (PF00041), GCC2_GCC3 (PF07699)

## Associated metabolites
Adenosine triphosphate; ADP

## Gene Ontology
Component: integral to membrane; intrinsic to membrane; membrane part; membrane; integral to plasma membrane; cell part
Function: protein kinase activity; protein tyrosine kinase activity; transmembrane receptor protein tyrosine kinase activity; ephrin receptor activity; protein binding; adenyl ribonucleotide binding; binding; catalytic activity; transferase activity; transferase activity, transferring phosphorus-containing groups; kinase activity; nucleoside binding; purine nucleoside binding; adenyl nucleotide binding; atp binding
Process: transmembrane receptor protein tyrosine kinase signaling pathway; enzyme linked receptor protein signaling pathway; protein amino acid phosphorylation; phosphorylation; cell surface receptor linked signaling pathway; signaling pathway; signaling; phosphate metabolic process; phosphorus metabolic process; cellular metabolic process; metabolic process

## References
PMID 15489334, PMID 18669648, PMID 18691976, PMID 19369195, PMID 19413330, PMID 15951569, PMID 19534553, PMID 17389395, PMID 17344846, PMID 11239002, PMID 8188704